Type: protein
Organism: Homo sapiens

Targets:
[this protein] increases the expression of KLK3 by transcriptional regulation. PMID 23146908
[this protein] down-regulates the quantity of BAX by transcriptional regulation. PMID 22909821

Regulator: AATF
Identifier: Q9NY61
Protein name: Protein AATF